Pathway figure: MITOCHONDRIOCENTRIC PATHWAY TO CARDIOMYOCYTE NECROSIS IN ALDOSTERONISM: CARDIOPROTECTIVE RESPONSES TO CARVEDILOL AND NEBIVOLOL
Paper: MITOCHONDRIOCENTRIC PATHWAY TO CARDIOMYOCYTE NECROSIS IN ALDOSTERONISM: CARDIOPROTECTIVE RESPONSES TO CARVEDILOL AND NEBIVOLOL. Yaser Cheema, et al. J Cardiovasc Pharmacol. ;58(1):80-86. PMC3135738, F6

Caption: An evolving schema of the pathophysiologic paradigm contributing to the dyshomeostasis of cardiomyocyte cytosolic free [Ca2+]i and [Ca2+]m as prooxidant, and subsarcolemmal mitochondria and [Zn2+]i and [Zn2+]m, as antioxidant, during chronic aldosteronism is presented, which is accompanied by secondary hyperparathyroidism evoked by ionized hypocalcemia (decreased [Ca2+]o). Elevations in plasma parathyroid hormone (PTH) cause intracellular Ca2+ overloading via L-type Ca2+ channels (LTCC), and the induction of oxidative stress with reactive species (ROS) generation contributing to the opening of the mitochondrial permeability transition pore (mPTP) and ensuing cardiomyocyte necrosis followed by tissue repair and a replacement fibrosis, or myocardial scarring. Antioxidant defenses are mobilized to counteract the prooxidant state. These include: ROS-mediated generation of nitric oxide (NO) from endothelial eNOS, present in both endothelial cells and cardiomyocytes, where NO and its generation of cyclic guanosine monophosphate (cGMP) via guanylyl cyclase (GC) serves to inhibit LTCC. NO also promotes the release of inactive Zn2+ bound to metallothionein (Zn/MT) to raise both [Zn2+]i and [Zn2+]m. The rise in [Zn2+]i activates its sensor, metal-responsive transcription factor (MTF)-1 which, in turn, upregulates transcription of antioxidant defense genes. Zn2+ transporters, induced by ROS, also contribute to increased Zn2+ entry and a resultant rise in [Zn2+]i and [Zn2+]m. In response to catecholamine receptor-ligand binding, β3 adrenergic receptors (β3R) evoke the NO-mediated pathway to Zn2+ release and inhibition of Ca2+ entry via LTCC.
